NBPF12 (Homo sapiens): relations recorded in Comparative Toxicogenomics Database

NBPF12 is affected by Arsenic Trioxide [PMID 15894607]; aristolochic acid A [PMID 33212167]; cadmium atom [PMID 35301059]; perfluorooctane-1-sulfonic acid [PMID 27153767]; pesticide [PMID 27406225]; rotenone [PMID 29955902]; trichostatin A [PMID 24935251].